MNXR202923: reaction in the MetaNetX namespace

Reaction: a short-chain fatty acyl-CoA + acetyl-CoA = a short-chain 3-oxoacyl-CoA + CoA
Not balanced or not checked.

The same reaction in each source database:
- Rhea 78907: a short-chain fatty acyl-CoA + acetyl-CoA = a short-chain 3-oxoacyl-CoA + CoA
